Organisms with evidence: Arabidopsis thaliana
Source: MetaCyc

Reactions in order:
1. (indol-3-yl)acetate + H2O + an oxidized unknown electron carrier => 2-oxoindole-3-acetate + a reduced unknown electron carrier
   enzyme: indole-3-acetic acid oxidase, gene not recorded
2. 2-oxoindole-3-acetate => 2-(3-hydroxy-2-oxo-1H-indol-3-yl)acetate
   no enzyme is linked to this step in the database
3. 2-(3-hydroxy-2-oxo-1H-indol-3-yl)acetate + a glucosylated D-glucose acceptor => dioxindole-3-acetyl-3-O-beta-glucose + a non glucosylated D-glucose acceptor
   no enzyme is linked to this step in the database
4. (indol-3-yl)acetate + L-aspartate + ATP => H+ + (indol-3-yl)acetyl-L-aspartate + AMP + diphosphate (EC 6.3.-.-)
   enzyme: indole-3-acetyl-aspartate synthetase [Arabidopsis thaliana], encoded by GH3.17 (At1g28130), GH3.6 (At5g54510), GH3.5 (At4g27260)
   enzyme: indole-3-acetyl-aspatate synthetase [Arabidopsis thaliana], encoded by GH3.4 (At1g59500), GH3.2, GH3.3
   enzyme: indole-3-acetyl-asparate synthetase, gene not recorded (protein indole-3-acetyl amido synthetase)
   enzyme: indole-3-acetyl-aspartate synthetase, gene not recorded (protein indole-3-acetyl-amido synthetase)
5. (indol-3-yl)acetyl-L-aspartate => (2-oxindol-3-yl)acetyl-L-aspartate
   no enzyme is linked to this step in the database

Genes (6): GH3.17, GH3.4, GH3.6, GH3.5, GH3.2, GH3.3

This is the pathway indole-3-acetate inactivation VII

Identifier: PWY-5811
Synonyms: IAA inactivation VII; indole-3-acetic acid inactivation VII
Pathway class: Indole-3-acetate Inactivation
Expected taxonomic range: Embryophyta
Expected taxonomic range: Embryophyta
